EC 4.6.1.2: guanylate cyclase (BRENDA) (part 12 of 20)
Reaction: GTP = 3',5'-cyclic GMP + diphosphate

Localisation (continued):
- soluble; further papers [Tomita 1997, Waldman 1991, Muelsch 1991, Humbert 1991, Serfass 2001, Kosarikov 2001, Schmidt 2003, Roelofs 2002, Koglin 2003, Sitaramayya 2002, Martin 2003, Lee 2000, Jebelovszki 2008, Schmidt 2008, Perkins 2009, Singh 2009, Derbyshire 2008, Antosova 2008, El-Awady 2008, Haramis 2008, Hoenicka 2008, Ruiz-Torres 2009, Brahmajothi 2008, Nishida 2009, Dhaese 2008a]
- soluble; further papers [Schermuly 2008, Vazquez-Padron 2008, Bolin 2009, Schmidt 2009, Ellis 2008, Marro 2008, Frey 2008a, Frey 2008b, Moreno 2008, Fusi 2008, Murthy 2008, Nagayama 2008, Fernandes 2008, Mayer 2008, De Backer 2008, Iino 2008, Kollau 2009, Emmons 2009, Vanneste 2008, Toque 2008, Murphy 2009, Suryanarayana 2009, Baskaran 2011a, Ramanathan 2011, Makino 2011]
- soluble; further papers [Baehre 2014, Seeger 2014, Allerston 2013, Purohit 2013, Stuehr 2021]
- soluble (cytoplasm and nucleoplasm); Rattus norvegicus [Coffey 2008]
- soluble (soluble guanylate cyclase); Chlamydomonas reinhardtii [Winger 2008]
- synapse; Drosophila melanogaster [Morton 2008]

Source tissue:
- GC-G has a broad tissue distribution in rodents; Mus musculus [Kuhn 2009]
- T84 cell and SW480 cell; Homo sapiens [Pitari 2006]
- analysis of sGC in gastrointestinal tissue, immunohistochemic analysis; Cavia porcellus [Iino 2008]
- atypical sGC expressed throughout development; Drosophila melanogaster [Vermehren 2006]
- brainstem, subnucleus caudalis, where it is present in neuronal cell bodies in the superficial laminae and in astrocytes in deeper lamina; Rattus norvegicus [Ro 2007]
- heart tissue expression pattern, overview; Homo sapiens, Mustela putorius furo [Brahmajothi 2008]
- in Purkinje cell somata alpha2- and beta1-subunit present, alpha2-subunit not present in white matter; Macaca mulatta, Macaca fascicularis, Callithrix jacchus [Bidmon 2006]
- in cortex present at weaker levels, whereas photoreceptors, horizontal cells, Müller cells, and AII amacrine cells are immunonegative; Rattus norvegicus [Ding 2007]
- newborn aged 25 days; Rattus norvegicus [Belik 2007]
- no alpha subunits in the substantia nigra; Macaca fascicularis [Pifarre 2007]
- no expression of alpha1 and beta1 subunits of sGC in DU-145 cells; Homo sapiens [Haramis 2008]
- not detectable in spermatogonia, Sertoli cells, and spermatocytes; Mus musculus [Huang 2006]
- tissue distribution, overview; Ipomoea nil [Szmidt-Jaworska 2008]
- A-549 cell; Homo sapiens [Punathil 2008]
- adenocarcinoma cell; Homo sapiens [Punathil 2008]
- adrenal cortex; Bos taurus [Ivanova 1990]
- adrenal gland (brain natriuretic peptide stimulated membrane-bound GC); Rattus norvegicus [Rambotti 2002]
- adult (2-4 months old); Rattus norvegicus [Belik 2007]
- aggregation stage (soluble guanylyl cyclase sGC is mainly expressed during aggregation phase); Dictyostelium discoideum [Veltman 2004]
- aggregation stage (upon development, mRNA expression of guanylyl cyclase GCA decreases about 5fold during aggregation and subsequently rises, reaching a maximum during the slug stage); Dictyostelium discoideum [Veltman 2004]
- alphaT3-1 cell; Mus musculus [Mueller 2006]
- amastigote; Leishmania donovani [Karmakar 2006]
- amygdala (prominent for beta1 and to a lesser extent for the other subunits); Rattus norvegicus [Pifarre 2007]
- anterior olfactory nucleus (high expression of beta1 and moderate to low expression of both alpha subunits); Rattus norvegicus [Pifarre 2007]
- aorta; Oryctolagus cuniculus, Mus musculus, Homo sapiens, Rattus norvegicus, Sus scrofa, Bos taurus, Canis lupus familiaris, Ovis aries [Oppermann 2008, Hoenicka 2008, Maron 2009, Fernandes 2008]
- aorta (aortic ring); Rattus norvegicus [Fusi 2008]
- aorta (human aortic smooth muscle cells); Homo sapiens [Marro 2008]
- aorta (primary aortic smooth muscle cells); Cricetinae [Sayed 2008]
- aorta (vascular wall and smooth muscle cells); Rattus norvegicus [Ruiz-Torres 2009]
- aortic smooth muscle cell; Rattus norvegicus [Spyridonidou 2009, von Wantoch Rekowski 2010]
- arteriole (coronary); Rattus norvegicus [Jebelovszki 2008]
- artery; Mus musculus, Homo sapiens, Rattus norvegicus, Bos taurus, Oryctolagus cuniculus [Hoenicka 2008]
- artery (coronary artery); Sus scrofa [Kollau 2018]
- artery (isozymes GC-A); Mus musculus, Homo sapiens [Kuhn 2009]
- artery (pulmonary); Bos taurus, Sus scrofa, Canis lupus familiaris, Ovis aries, Mus musculus, Homo sapiens, Rattus norvegicus [Mingone 2008, Hoenicka 2008, Schermuly 2008]
- artery (pulmonary, but not aorta); Rattus norvegicus [El-Awady 2008]
- artery (pulmonary, cultured model); Sus scrofa [Perkins 2009]
- astrocyte; Mus musculus [Moreno 2008]
- atrium; Mus musculus [Zhang 2008]
- basal ganglion; Rattus norvegicus, Macaca fascicularis [Pifarre 2007]
- blood platelet; Sus scrofa, Mus musculus, Homo sapiens [Hoenicka 2008, Gambaryan 2008, Miller 2010, Cardoso 2010]
- blood vessel; Rattus norvegicus, Homo sapiens, Bos taurus [El-Awady 2008, Marro 2008, Maron 2009]
- blood vessel (beta1-subunit, alpha2-subunit not present); Macaca mulatta, Macaca fascicularis, Callithrix jacchus [Bidmon 2006]
- blood vessel (smooth muscle); Cavia porcellus [Iino 2008]
- blood vessel endothelium; Homo sapiens [Miller 2010]
- brain; Rattus norvegicus, Mus musculus [Zwiller 1981, Nakane 1978, Mueller 2006, Nishida 2009, Zhang 2008, Murphy 2009, Shpakov 2010]
- brain (alpha1 subunit most prominent); Macaca fascicularis [Pifarre 2007]
- brain (expression pattern of sGC in tissue form wild-type and spontaneously hypertensive rats, e.g. in rostral ventrolateral medulla, overview); Rattus norvegicus [Powers-Martin 2008]
- brain (myelin); Rattus norvegicus [Grabow 1996]
- brain (sGC beta1 is the most abundant and ubiquitous subunit); Rattus norvegicus [Pifarre 2007]
- Caco-2 cell; Homo sapiens [Pitari 2006]
- cardiac myocyte; Homo sapiens, Mustela putorius furo [Brahmajothi 2008]
- caudate putamen (highest levels of mRNA for beta1, alpha1 and alpha2 subunits); Rattus norvegicus [Pifarre 2007]
- caudate putamen (mRNAs coding for all subunits high and homogeneously distributed); Macaca fascicularis [Pifarre 2007]
- central nervous system (atypical sGC primarily expressed); Drosophila melanogaster [Vermehren 2006]
- cerebellum (alpha2 and beta1 abundant in Purkinje cells, small cells close to Purkinje cells express high levels of alpha1 mRNA, alpha2 and beta1 expression very high and homogeneous in the granule cell layer); Rattus norvegicus [Pifarre 2007]
- cerebellum (alpha2-subunit most prominent in the molecular layer followed by the ganglionic layer, low amounts in the granular layer); Macaca mulatta, Macaca fascicularis, Callithrix jacchus [Bidmon 2006]
- cerebellum (mRNA coding for beta1 and alpha2 subunits is high in Purkinje cells, small cells located close to the Purkinje cells, probably Bergmann glia, contain high densities of alpha1 mRNA. The granule cell layer is enriched in beta1 mRNA and shows moderate levels for alpha2 and low for alpha1 mRNA. The medial and lateral inferior olive nuclei show intense levels of beta1); Macaca fascicularis [Pifarre 2007]
- cerebellum (present at weaker levels); Rattus norvegicus [Ding 2007]
- cerebral cortex (all neocortical areas with high expression of all subunits, expression of the three subunits in all cortical layers, alpha1 subunit enriched in layer VI); Macaca fascicularis [Pifarre 2007]
- cerebral cortex (beta1 subunit mRNA widely distributed through all cortical areas and cell layers with higher intensity in layer V, alpha2 mRNA homogeneously distributed through all cortical layers and alpha1 expression higher in layers IIIII and V); Rattus norvegicus [Pifarre 2007]
- cerebral giant cell (co-expression of both alpha and beta subunits of NO-sensitive sGC); Lymnaea stagnalis [Ribeiro 2008]
- cerebral white matter (low expression of all subunit mRNAs in many of the white matter tracts); Macaca fascicularis [Pifarre 2007]
- cerebral white matter (moderate expression of alpha1 and alpha2 mRNAs in many white matter tracts, beta1 mRNA expression is very low); Rattus norvegicus [Pifarre 2007]
- cheek pouch; Cricetinae [Sayed 2008]
- choroid (the guanylyl cyclase messenger system is potentially responsive to hormones/neurotranmitters that may control the degree of relaxation in this vascular tissue); Bos taurus [Schmidt 2004]
- colon; Mus musculus [Tian 2008]
- colon (distal); Mus musculus [Dhaese 2008a]
- colon (smooth muscle, low enzyme expression); Cavia porcellus [Iino 2008]
- colonic cancer cell; Homo sapiens [Pitari 2006]
- colonic cancer cell (guanylyl cyclase C is a protein that is expressed in the cells that line the normal intestine and by metastatic colorectal cancer cells. Isozyme GCC is universally expressed by primary and metastatic colorectal tumors); Mus musculus [Snook 2008]
- commercial preparation (dsRetGC1); Homo sapiens [Peshenko 2008]
- commercial preparation (purified sGC from lung); Bos taurus [Bolin 2009]
- cone; Mus musculus [Baehr 2007]
- coronary artery; Bos taurus [Li 1998]
- coronary artery smooth muscle; Oryctolagus cuniculus [Park 2010]
- corpus cavernosum; Oryctolagus cuniculus [Hoenicka 2008]
- cotyledon; Ipomoea nil [Szmidt-Jaworska 2008]
- dentate gyrus; Rattus norvegicus [Pifarre 2007]
- embryo; Drosophila melanogaster [Vermehren 2006]
- endochondral bone (isozyme GC-B); Mus musculus, Homo sapiens [Kuhn 2009]
- endothelial cell; Homo sapiens [Hoenicka 2008]
- endothelium (vascular); Mus musculus [Schreier 2008]
- epithelial cell; Mus musculus [Garin-Laflam 2009]
- epithelial cell (isozyme GC-C); Mus musculus, Homo sapiens [Kuhn 2009]
- epithelium; Mus musculus, Lymnaea stagnalis [Lin 2008, Ribeiro 2010]
- erythrocyte; Homo sapiens [Cortese-Krott 2018]
- esophagus (lower esophageal sphincter circular smooth muscle); Didelphis albiventris [Matsuda 2008]
- eye; Sus scrofa, Homo sapiens [Ellis 2008, Tesmer 2008]
- eye (anterior segment); Homo sapiens, Sus scrofa [Ellis 2008]
- eye (larval and adult eyes); Danio rerio [Raetscho 2009]
- eye (retina and rod segements, retGC is a transmembrane protein localized in the outer segment); Mus musculus, Bos taurus, Homo sapiens [Rosenzweig 2009]
- ganglion; Rattus norvegicus, Lymnaea stagnalis [Alzoubi 2009, Ribeiro 2010]
- ganglion (cardiac, tissue localization, overview); Homo sapiens [Singh 2009]
- ganglion (dorsal root ganglion, NO-GC is restricted to non-neuronal cells in dorsal root ganglia); Mus musculus [Schmidtko 2008]
- ganglion (eyestalk); Callinectes sapidus [Zheng 2008]

References:
[Zwiller 1981] Zwiller, J.; Basset, P.; Mandel, P. Rat brain guanylate cyclase. Purification, amphiphilic properties and immunological characterization (1981), Biochim. Biophys. Acta, 658, 64-75.
[Nakane 1978] Nakane, M.; Deguchi, T. Purification and properties of guanylate cyclase from the synaptosomal soluble fraction of rat brain (1978), Biochim. Biophys. Acta, 525, 275-285.
[Ivanova 1990] Ivanova, K.; Heim, J.M.; Gerzer, R. Kinetic characterization of atrial natriuretic factor-sensitive particulate guanylate cyclase (1990), Eur. J. Pharmacol., 189, 317-326.
[Grabow 1996] Grabow, M.; Chakraborty, G.; Ledeen, R.W. Characterization of guanylyl cyclase in purified myelin (1996), Neurochem. Res., 21, 457-462.
[Li 1998] Li, P.L.; Jin, M.W.; Campbell, W.B. Effect of selective inhibition of soluble guanylyl cyclase on the K(Ca) channel activity in coronary artery smooth muscle (1998), Hypertension, 31, 303-308.
[Tomita 1997] Tomita, T.; Tsuyama, S.; Imai, Y.; Kitagawa, T. Purification of bovine soluble guanylate cyclase and ADP-ribosylation on its small subunit by bacterial toxins (1997), J. Biochem., 122, 531-536.
[Waldman 1991] Waldman, S.A.; Leitman, D.C.; Murad, F. Immunoaffinity purification of soluble guanylyl cyclase (1991), Methods Enzymol., 195, 391-396.
[Muelsch 1991] Muelsch, A.; Gerzer, R. Purification of heme-containing soluble guanylyl cyclase (1991), Methods Enzymol., 195, 377-383.
[Humbert 1991] Humbert, P.; Niroomand, F.; Fischer, G.; Mayer, B.; Koesling, D.; Hinsch, K.D.; Schultz, G.; Boehme, E. Preparation of soluble guanylyl cyclase from bovine lung by immunoaffinity chromatography (1991), Methods Enzymol., 195, 384-389.
[Serfass 2001] Serfass, L.; Carr, H.S.; Aschenbrenner, L.M.; Burstyn, J.N. Calcium ion downregulates soluble guanylyl cyclase activity: Evidence for a two-metal ion catalytic mechanism (2001), Arch. Biochem. Biophys., 387, 47-56.
[Kosarikov 2001] Kosarikov, D.N.; Young, P.; Uversky, V.N.; Gerber, N.C. Human soluble guanylate cyclase: functional expression, purification and structural characterization (2001), Arch. Biochem. Biophys., 388, 185-197.
[Schmidt 2003] Schmidt, P.; Schramm, M.; Schroder, H.; Stasch, J.P. Mechanisms of nitric oxide independent activation of soluble guanylyl cyclase (2003), Eur. J. Pharmacol., 468, 167-174.
[Roelofs 2002] Roelofs, J.; Van Haastert, P.J.M. Characterization of two unusual guanylyl cyclases from Dictyostelium (2002), J. Biol. Chem., 277, 9167-9174.
[Koglin 2003] Koglin, M.; Behrends, S. A Functional domain of the a1 subunit of soluble guanylyl cyclase is necessary for activation of the enzyme by nitric oxide and YC-1 but is not involved in heme binding (2003), J. Biol. Chem., 278, 12590-12597.
[Sitaramayya 2002] Sitaramayya, A. Soluble guanylate cyclases in the retina (2002), Mol. Cell. Biochem., 230, 177-186.
[Rambotti 2002] Rambotti, M.G.; Spreca, A.; Giambanco, I.; Sorci, G.; Donato, R. Ultracytochemistry as a tool for the study of the cellular and subcellular localization of membrane-bound guanylate cyclase (GC) activity. Applicability to both receptor-activated and receptor-independent GC activity (2002), Mol. Cell. Biochem., 230, 85-96.
[Martin 2003] Martin, E.; Sharina, I.; Kots, A.; Murad, F. A constitutively activated mutant of human soluble guanylyl cyclase (sGC): Implication for the mechanism of sGC activation (2003), Proc. Natl. Acad. Sci. USA, 100, 9208-9213.
[Lee 2000] Lee, Y.C.; Martin, E.; Murad, F. Human recombinant soluble guanylyl cyclase: expression, purification, and regulation (2000), Proc. Natl. Acad. Sci. USA, 97, 10763-10768.
[Schmidt 2004] Schmidt, K.G.; Geyer, O.; Mittag, T.W. Adenylyl and guanylyl cyclase activity in the choroid (2004), Exp. Eye Res., 78, 901-907.
[Veltman 2004] Veltman, D.M.; Bosgraaf, L.; van Haastert, P.J.M. Unusual guanylyl cyclases and cGMP signaling in Dictyostelium discoideum (2004), Vitam. Horm., 69, 95-115.
[Belik 2007] Belik, J.; Hehne, N.; Pan, J.; Behrends, S. Soluble guanylate cyclase-dependent relaxation is reduced in the adult rat bronchial smooth muscle (2007), Am. J. Physiol. Lung Cell Mol. Physiol., 292, L699-L703.
[Ro 2007] Ro, J.Y.; Lee, J.; Capra, N.F.; Zhang, Y. Role of soluble guanylate cyclase in the trigeminal subnucleus caudalis in capsaicin-induced muscle hypersensitivity (2007), Brain Res., 1184, 141-148.
[Bidmon 2006] Bidmon, H.J.; Mohlberg, H.; Habermann, G.; Buse, E.; Zilles, K.; Behrends, S. Cerebellar localization of the NO-receptive soluble guanylyl cyclase subunits-alpha(2)/beta (1) in non-human primates (2006), Cell Tissue Res., 326, 707-714.
[Mueller 2006] Mueller, D.; Cortes-Dericks, L.; Budnik, L.T.; Brunswig-Spickenheier, B.; Pancratius, M.; Speth, R.C.; Mukhopadhyay, A.K.; Middendorff, R. Homologous and lysophosphatidic acid-induced desensitization of the atrial natriuretic peptide receptor, guanylyl cyclase-A, in MA-10 leydig cells (2006), Endocrinology, 147, 2974-2985.
[Huang 2006] Huang, Y.H.; Wei, C.C.; Su, Y.H.; Wu, B.T.; Ciou, Y.Y.; Tu, C.F.; Cooper, T.G.; Yeung, C.H.; Chu, S.T.; Tsai, M.T.; Yang, R.B. Localization and characterization of an orphan receptor, guanylyl cyclase-G, in mouse testis and sperm (2006), Endocrinology, 147, 4792-4800.
[Karmakar 2006] Karmakar, S.; Ukil, A.; Mukherjee, S.; Das, P.K. Regulation of guanylyl cyclase by intracellular Ca2+ in relation to the infectivity of the protozoan parasite, Leishmania donovani (2006), Int. J. Biochem. Cell Biol., 38, 1277-1289.
[Baehr 2007] Baehr, W.; Karan, S.; Maeda, T.; Luo, D.G.; Li, S.; Bronson, J.D.; Watt, C.B.; Yau, K.W.; Frederick, J.M.; Palczewski, K. The function of guanylate cyclase 1 and guanylate cyclase 2 in rod and cone photoreceptors (2007), J. Biol. Chem., 282, 8837-8847.
[Pifarre 2007] Pifarre, P.; Garcia, A.; Mengod, G. Species differences in the localization of soluble guanylyl cyclase subunits in monkey and rat brain (2007), J. Comp. Neurol., 500, 942-957.
[Ding 2007] Ding, J.D.; Weinberg, R.J. Distribution of soluble guanylyl cyclase in rat retina (2007), J. Comp. Neurol., 502, 734-745.
[Vermehren 2006] Vermehren, A.; Langlais, K.K.; Morton, D.B. Oxygen-sensitive guanylyl cyclases in insects and their potential roles in oxygen detection and in feeding behaviors (2006), J. Insect Physiol., 52, 340-348.
[Pitari 2006] Pitari, G.M.; Li, T.; Baksh, R.I.; Waldman, S.A. Exisulind and guanylyl cyclase C induce distinct antineoplastic signaling mechanisms in human colon cancer cells (2006), Mol. Cancer Ther., 5, 1190-1196.
[Mingone 2008] Mingone, C.J.; Ahmad, M.; Gupte, S.A.; Chow, J.L.; Wolin, M.S. Heme oxygenase-1 induction depletes heme and attenuates pulmonary artery relaxation and guanylate cyclase activation by nitric oxide (2008), Am. J. Physiol. Heart Circ. Physiol., 294, H1244-H1250.
[Garin-Laflam 2009] Garin-Laflam, M.P.; Steinbrecher, K.A.; Rudolph, J.A.; Mao, J.; Cohen Md, M.B. Activation of guanylate cyclase C signaling pathway protects intestinal epithelial cells from acute radiation-induced apoptosis (2009), Am. J. Physiol. Gastrointest. Liver Physiol., 296, 740-749.
[Jebelovszki 2008] Jebelovszki, E.; Kiraly, C.; Erdei, N.; Feher, A.; Pasztor, E.T.; Rutkai, I.; Forster, T.; Edes, I.; Koller, A.; Bagi, Z. High-fat diet-induced obesity leads to increased NO sensitivity of rat coronary arterioles: role of soluble guanylate cyclase activation (2008), Am. J. Physiol. Heart Circ. Physiol., 294, H2558-H2564.
[Schmidt 2008] Schmidt, E.P.; Damarla, M.; Rentsendorj, O.; Servinsky, L.E.; Zhu, B.; Moldobaeva, A.; Gonzalez, A.; Hassoun, P.M.; Pearse, D.B. Soluble guanylyl cyclase contributes to ventilator-induced lung injury in mice (2008), Am. J. Physiol. Lung Cell Mol. Physiol., 295, L1056-L1065.
[Perkins 2009] Perkins, W.J.; Kost, S.L.; Danielson, M.A. Prolonged NO treatment decreases alpha adrenoreceptor agonist responsiveness in porcine pulmonary artery due to persistent soluble guanylyl cyclase activation (2009), Am. J. Physiol. Lung Cell Mol. Physiol., 296, 666-673.
[Singh 2009] Singh, S.; Gray, T.; Wurster, R.D. Nitric oxide and carbon monoxide synthesizing enzymes and soluble guanylyl cyclase within neurons of adult human cardiac ganglia (2009), Auton. Neurosci., 145, 93-98.
[Rosenzweig 2009] Rosenzweig, D.H.; Nair, K.S.; Levay, K.; Peshenko, I.V.; Crabb, J.W.; Dizhoor, A.M.; Slepak, V.Z. Interaction of retinal guanylate cyclase with the alpha subunit of transducin: potential role in transducin localization (2009), Biochem. J., 417, 803-812.
[Derbyshire 2008] Derbyshire, E.R.; Gunn, A.; Ibrahim, M.; Spiro, T.G.; Britt, R.D.; Marletta, M.A. Characterization of two different five-coordinate soluble guanylate cyclase ferrous-nitrosyl complexes (2008), Biochemistry, 47, 3892-3899.
[Coffey 2008] Coffey, M.J.; Phare, S.M.; Luo, M.; Peters-Golden, M. Guanylyl cyclase and protein kinase G mediate nitric oxide suppression of 5-lipoxygenase metabolism in rat alveolar macrophages (2008), Biochim. Biophys. Acta, 1781, 299-305.
[Raetscho 2009] Raetscho, N.; Scholten, A.; Koch, K.W. Expression profiles of three novel sensory guanylate cyclases and guanylate cyclase-activating proteins in the zebrafish retina (2009), Biochim. Biophys. Acta, 1793, 1110-1114.
[Antosova 2008] Antosova, M.; Strapkova, A.; Turcan, T. Exogenous irritant-induced airway hyperreactivity and inhibition of soluble guanylyl cyclase (2008), Biol. Res. Nurs., 10, 93-101.
[Tian 2008] Tian, X.; Michal, A.M.; Li, P.; Wolfe, H.R.; Waldman, S.A.; Wickstrom, E. STa peptide analogs for probing guanylyl cyclase C (2008), Biopolymers, 90, 713-723.
[Winger 2008] Winger, J.A.; Derbyshire, E.R.; Lamers, M.H.; Marletta, M.A.; Kuriyan, J. The crystal structure of the catalytic domain of a eukaryotic guanylate cyclase (2008), BMC Struct. Biol., 8, 42.
[El-Awady 2008] El-Awady, M.S.; Smirnov, S.V.; Watson, M.L. Desensitization of the soluble guanylyl cyclase/cGMP pathway by lipopolysaccharide in rat isolated pulmonary artery but not aorta (2008), Br. J. Pharmacol., 155, 1164-1173.
[Oppermann 2008] Oppermann, M.; Dao, V.T.; Suvorava, T.; Bas, M.; Kojda, G. Effect of oral organic nitrates on expression and activity of vascular soluble guanylyl cyclase (2008), Br. J. Pharmacol., 155, 335-342.
[Haramis 2008] Haramis, G.; Zhou, Z.; Pyriochou, A.; Koutsilieris, M.; Roussos, C.; Papapetropoulos, A. cGMP-independent anti-tumour actions of the inhibitor of soluble guanylyl cyclase, ODQ, in prostate cancer cell lines (2008), Br. J. Pharmacol., 155, 804-813.
[Hoenicka 2008] Hoenicka, M.; Schmid, C. Cardiovascular effects of modulators of soluble guanylyl cyclase activity (2008), Cardiovasc. Hematol. Agents Med. Chem., 6, 287-301.
[Ruiz-Torres 2009] Ruiz-Torres, M.P.; Griera, M.; Chamorro, A.; Diez-Marques, M.L.; Rodriguez-Puyol, D.; Rodriguez-Puyol, M. Tirofiban increases soluble guanylate cyclase in rat vascular walls: pharmacological and pathophysiological consequences (2009), Cardiovasc. Res., 82, 125-132.
[Brahmajothi 2008] Brahmajothi, M.V.; Campbell, D.L. Heterogeneous expression of NO-activated soluble guanylyl cyclase in mammalian heart: implications for NO- and redox-mediated indirect versus direct regulation of cardiac ion channel function (2008), Channels, 1, 353-365.
[Sayed 2008] Sayed, N.; Kim, D.D.; Fioramonti, X.; Iwahashi, T.; Duran, W.N.; Beuve, A. Nitroglycerin-induced S-nitrosylation and desensitization of soluble guanylyl cyclase contribute to nitrate tolerance (2008), Circ. Res., 103, 606-614.
[Nishida 2009] Nishida, T.; Yu, J.D.; Minamishima, S.; Sips, P.Y.; Searles, R.J.; Buys, E.S.; Janssens, S.; Brouckaert, P.; Bloch, K.D.; Ichinose, F. Protective effects of nitric oxide synthase 3 and soluble guanylate cyclase on the outcome of cardiac arrest and cardiopulmonary resuscitation in mice (2009), Crit. Care Med., 37, 256-262.
[Schreier 2008] Schreier, B.; Boerner, S.; Voelker, K.; Gambaryan, S.; Schaefer, S.C.; Kuhlencordt, P.; Gassner, B.; Kuhn, M. The heart communicates with the endothelium through the guanylyl cyclase-A receptor: acute handling of intravascular volume in response to volume expansion (2008), Endocrinology, 149, 4193-4199.
[Ribeiro 2008] Ribeiro, M.; Straub, V.A.; Schofield, M.; Picot, J.; Benjamin, P.R.; OShea, M.; Korneev, S.A. Characterization of NO-sensitive guanylyl cyclase: expression in an identified interneuron involved in NO-cGMP-dependent memory formation (2008), Eur. J. Neurosci., 28, 1157-1165.
[Dhaese 2008a] Dhaese, I.; Vanneste, G.; Sips, P.; Buys, E.; Brouckaert, P.; Lefebvre, R.A. Involvement of soluble guanylate cyclase alpha1 and alpha2, and SKCa channels in NANC relaxation of mouse distal colon (2008), Eur. J. Pharmacol., 589, 251-259.
[Schermuly 2008] Schermuly, R.T.; Stasch, J.P.; Pullamsetti, S.S.; Middendorff, R.; Mueller, D.; Schlueter, K.D.; Dingendorf, A.; Hackemack, S.; Kolosionek, E.; Kaulen, C.; Dumitrascu, R.; Weissmann, N.; Mittendorf, J.; Klepetko, W.; Seeger, W.; Ghofrani, H.A.; Grimminger, F. Expression and function of soluble guanylate cyclase in pulmonary arterial hypertension (2008), Eur. Respir. J., 32, 881-891.
[Vazquez-Padron 2008] Vazquez-Padron, R.I.; Pham, S.M.; Mateu, D.; Khan, S.; Aitouche, A. An internal ribosome entry site mediates the initiation of soluble guanylyl cyclase beta2 mRNA translation (2008), FEBS J., 275, 3598-3607.
[Bolin 2009] Bolin, C.; Cardozo-Pelaez, F. Characterization of oxidized guanosine 5-triphosphate as a viable inhibitor of soluble guanylyl cyclase (2009), Free Radic. Biol. Med., 46, 828-835.
[Matsuda 2008] Matsuda, N.M.; Lemos, M.C.; Feitosa, R.L. The effect of guanylate cyclase inhibitors on non-adrenergic and non-cholinergic neurogenic relaxations of the South American opossum lower esophageal sphincter (2008), Fundam. Clin. Pharmacol., 22, 299-304.
[Zheng 2008] Zheng, J.; Nakatsuji, T.; Roer, R.D.; Watson, R.D. Studies of a receptor guanylyl cyclase cloned from Y-organs of the blue crab (Callinectes sapidus), and its possible functional link to ecdysteroidogenesis (2008), Gen. Comp. Endocrinol., 155, 780-788.
[Schmidt 2009] Schmidt, H.H.; Schmidt, P.M.; Stasch, J.P. NO- and haem-independent soluble guanylate cyclase activators (2009), Handb. Exp. Pharmacol., 191, 309-339.
[Kuhn 2009] Kuhn, M. Function and dysfunction of mammalian membrane guanylyl cyclase receptors: lessons from genetic mouse models and implications for human diseases (2009), Handb. Exp. Pharmacol., 191, 47-69.
[Zhang 2008] Zhang, Q.; Saito, Y.; Naya, N.; Imagawa, K.; Somekawa, S.; Kawata, H.; Takeda, Y.; Uemura, S.; Kishimoto, I.; Nakao, K. The specific mineralocorticoid receptor blocker eplerenone attenuates left ventricular remodeling in mice lacking the gene encoding guanylyl cyclase-A (2008), Hypertens. Res., 31, 1251-1256.
[Ellis 2008] Ellis, D.Z.; Dismuke, W.M.; Chokshi, B.M. Characterization of soluble guanylate cyclase in NO-induced increases in aqueous humor outflow facility and in the trabecular meshwork (2008), Invest. Ophthalmol. Vis. Sci., 50, 1808-1813.
[Lin 2008] Lin, H.; Cheng, C.F.; Hou, H.H.; Lian, W.S.; Chao, Y.C.; Ciou, Y.Y.; Djoko, B.; Tsai, M.T.; Cheng, C.J.; Yang, R.B. Disruption of guanylyl cyclase-G protects against acute renal injury (2008), J. Am. Soc. Nephrol., 19, 339-348.
[Tesmer 2008] Tesmer, J.J. Guanylyl cyclase sees the light (2008), J. Biol., 7, 31.
[Marro 2008] Marro, M.L.; Peiro, C.; Panayiotou, C.M.; Baliga, R.S.; Meurer, S.; Schmidt, H.H.; Hobbs, A.J. Characterization of the human alpha1 beta1 soluble guanylyl cyclase promoter: key role for NF-kappaB(p50) and CCAAT-binding factors in regulating expression of the nitric oxide receptor (2008), J. Biol. Chem., 283, 20027-20036.
[Peshenko 2008] Peshenko, I.V.; Olshevskaya, E.V.; Dizhoor, A.M. Binding of guanylyl cyclase activating protein 1 (GCAP1) to retinal guanylyl cyclase (RetGC1). The role of individual EF-hands (2008), J. Biol. Chem., 283, 21747-21757.
[Maron 2009] Maron, B.A.; Zhang, Y.Y.; Handy, D.E.; Beuve, A.; Tang, S.S.; Loscalzo, J.; Leopold, J.A. Aldosterone increases oxidant stress to impair guanylyl cyclase activity by cysteinyl thiol oxidation in vascular smooth muscle cells (2009), J. Biol. Chem., 284, 7665-7672.
[Powers-Martin 2008] Powers-Martin, K.; Barron, A.M.; Auckland, C.H.; McCooke, J.K.; McKitrick, D.J.; Arnolda, L.F.; Phillips, J.K. Immunohistochemical assessment of cyclic guanosine monophosphate (cGMP) and soluble guanylate cyclase (sGC) within the rostral ventrolateral medulla (2008), J. Biomed. Sci., 15, 801-812.
[Frey 2008a] Frey, R.; Mueck, W.; Unger, S.; Artmeier-Brandt, U.; Weimann, G.; Wensing, G. Pharmacokinetics, pharmacodynamics, tolerability, and safety of the soluble guanylate cyclase activator cinaciguat (BAY 58-2667) in healthy male volunteers (2008), J. Clin. Pharmacol., 48, 1400-1410.
[Frey 2008b] Frey, R.; Mueck, W.; Unger, S.; Artmeier-Brandt, U.; Weimann, G.; Wensing, G. Single-dose pharmacokinetics, pharmacodynamics, tolerability, and safety of the soluble guanylate cyclase stimulator BAY 63-2521: an ascending-dose study in healthy male volunteers (2008), J. Clin. Pharmacol., 48, 926-934.
[Morton 2008] Morton, D.B.; Stewart, J.A.; Langlais, K.K.; Clemens-Grisham, R.A.; Vermehren, A. Synaptic transmission in neurons that express the Drosophila atypical soluble guanylyl cyclases, Gyc-89Da and Gyc-89Db, is necessary for the successful completion of larval and adult ecdysis (2008), J. Exp. Biol., 211, 1645-1656.
[Snook 2008] Snook, A.E.; Stafford, B.J.; Li, P.; Tan, G.; Huang, L.; Birbe, R.; Schulz, S.; Schnell, M.J.; Thakur, M.; Rothstein, J.L.; Eisenlohr, L.C.; Waldman, S.A. Guanylyl cyclase C-induced immunotherapeutic responses opposing tumor metastases without autoimmunity (2008), J. Natl. Cancer Inst., 100, 950-961.
[Schmidtko 2008] Schmidtko, A.; Gao, W.; Koenig, P.; Heine, S.; Motterlini, R.; Ruth, P.; Schlossmann, J.; Koesling, D.; Niederberger, E.; Tegeder, I.; Friebe, A.; Geisslinger, G. cGMP produced by NO-sensitive guanylyl cyclase essentially contributes to inflammatory and neuropathic pain by using targets different from cGMP-dependent protein kinase I (2008), J. Neurosci., 28, 8568-8576.
[Moreno 2008] Moreno, J.A.; Sullivan, K.A.; Carbone, D.L.; Hanneman, W.H.; Tjalkens, R.B. Manganese potentiates nuclear factor-kappaB-dependent expression of nitric oxide synthase 2 in astrocytes by activating soluble guanylate cyclase and extracellular responsive kinase signaling pathways (2008), J. Neurosci. Res., 86, 2028-2038.
[Fusi 2008] Fusi, F.; Ferrara, A.; Koorbanally, C.; Crouch, N.R.; Mulholland, D.A.; Sgaragli, G. Vascular myorelaxing activity of isolates from South African Hyacinthaceae partly mediated by activation of soluble guanylyl cyclase in rat aortic ring preparations (2008), J. Pharm. Pharmacol., 60, 489-497.
[Murthy 2008] Murthy, K.S. Inhibitory phosphorylation of soluble guanylyl cyclase by muscarinic m2 receptors via Gbetagamma-dependent activation of c-Src kinase (2008), J. Pharmacol. Exp. Ther., 325, 183-189.
[Nagayama 2008] Nagayama, T.; Zhang, M.; Hsu, S.; Takimoto, E.; Kass, D.A. Sustained soluble guanylate cyclase stimulation offsets nitric-oxide synthase inhibition to restore acute cardiac modulation by sildenafil (2008), J. Pharmacol. Exp. Ther., 326, 380-387.
[Fernandes 2008] Fernandes, D.; de Sordi, R.; Pacheco, L.K.; Nardi, G.M.; Heckert, B.T.; Villela, C.G.; Lobo, A.R.; Barja-Fidalgo, C.; Assreuy, J. Late but not early inhibition of soluble guanylate cyclase decreases mortality in a rat sepsis model (2008), J. Pharmacol. Exp. Ther., 328, 991-999.
[Szmidt-Jaworska 2008] Szmidt-Jaworska, A.; Jaworski, K.; Kopcewicz, J. Effect of light on soluble guanylyl cyclase activity in Pharbitis nil seedlings (2008), J. Photochem. Photobiol. B Biol., 93, 9-15.
[Gambaryan 2008] Gambaryan, S.; Kobsar, A.; Hartmann, S.; Birschmann, I.; Kuhlencordt, P.J.; Mueller-Esterl, W.; Lohmann, S.M.; Walter, U. NO-synthase-/NO-independent regulation of human and murine platelet soluble guanylyl cyclase activity (2008), J. Thromb. Haemost., 6, 1376-1384.
[Punathil 2008] Punathil, T.; Katiyar, S.K. Inhibition of non-small cell lung cancer cell migration by grape seed proanthocyanidins is mediated through the inhibition of nitric oxide, guanylate cyclase, and ERK1/2 (2008), Mol. Carcinog., 48, 232-242.
[Mayer 2008] Mayer, B.; Kleschyov, A.L.; Stessel, H.; Russwurm, M.; Munzel, T.; Koesling, D.; Schmidt, K. Inactivation of soluble guanylate cyclase by stoichiometric S-nitrosation (2008), Mol. Pharmacol., 75, 886-891.
[De Backer 2008] De Backer, O.; Elinck, E.; Sips, P.; Buys, E.; Brouckaert, P.; Lefebvre, R.A. Role of the soluble guanylyl cyclase alpha1/alpha2 subunits in the relaxant effect of CO and CORM-2 in murine gastric fundus (2008), Naunyn Schmiedebergs Arch. Pharmacol., 378, 493-502.
[Alzoubi 2009] Alzoubi, K.H.; Alkadhi, K.A. Calmodulin and guanylyl cyclase inhibitors block the in vivo expression of gLTP in sympathetic ganglia from chronically stressed rats (2009), Neurosci. Res., 63, 95-99.
[Iino 2008] Iino, S.; Horiguchi, K.; Nojyo, Y. Interstitial cells of Cajal are innervated by nitrergic nerves and express nitric oxide-sensitive guanylate cyclase in the guinea-pig gastrointestinal tract (2008), Neuroscience, 152, 437-448.
[Kollau 2009] Kollau, A.; Beretta, M.; Russwurm, M.; Koesling, D.; Keung, W.M.; Schmidt, K.; Mayer, B. Mitochondrial nitrite reduction coupled to soluble guanylate cyclase activation: lack of evidence for a role in the bioactivation of nitroglycerin (2009), Nitric Oxide, 20, 53-60.
[Emmons 2009] Emmons, T.L.; Mathis, K.J.; Shuck, M.E.; Reitz, B.A.; Curran, D.F.; Walker, M.C.; Leone, J.W.; Day, J.E.; Bienkowski, M.J.; Fischer, H.D.; Tomasselli, A.G. Purification and characterization of recombinant human soluble guanylate cyclase produced from baculovirus-infected insect cells (2009), Protein Expr. Purif., 65, 133-139.
[Vanneste 2008] Vanneste, G.; Van Nassauw, L.; Kalfin, R.; Van Colen, I.; Elinck, E.; Van Crombruggen, K.; Timmermans, J.P.; Lefebvre, R.A. Jejunal cholinergic, nitrergic, and soluble guanylate cyclase activity in postoperative ileus (2008), Surgery, 144, 410-426.
[Toque 2008] Toque, H.A.; Antunes, E.; Teixeira, C.E.; De Nucci, G. Increased cyclic guanosine monophosphate synthesis and calcium entry blockade account for the relaxant activity of the nitric oxide-independent soluble guanylyl cyclase stimulator BAY 41-2272 in the rabbit penile urethra (2008), Urology, 72, 711-715.
[Murphy 2009] Murphy, B.A.; Fakira, K.A.; Song, Z.; Beuve, A.; Routh, V.H. AMP-activated protein kinase and nitric oxide regulate the glucose sensitivity of ventromedial hypothalamic glucose-inhibited neurons (2009), Am. J. Physiol. Cell Physiol., 297, C750-C758.
[Spyridonidou 2009] Spyridonidou, K.; Fousteris, M.; Antonia, M.; Chatzianastasiou, A.; Papapetropoulos, A.; Nikolaropoulos, S. Tricyclic indole and dihydroindole derivatives as new inhibitors of soluble guanylate cyclase (2009), Bioorg. Med. Chem. Lett., 19, 4810-4813.
[von Wantoch Rekowski 2010] von Wantoch Rekowski, M.; Pyriochou, A.; Papapetropoulos, N.; Stoessel, A.; Papapetropoulos, A.; Giannis, A. Synthesis and biological evaluation of oxadiazole derivatives as inhibitors of soluble guanylyl cyclase (2010), Bioorg. Med. Chem., 18, 1288-1296.
[Miller 2010] Miller, T.W.; Isenberg, J.S.; Roberts, D.D. Thrombospondin-1 is an inhibitor of pharmacological activation of soluble guanylate cyclase (2010), Br. J. Pharmacol., 159, 1542-1547.
[Cardoso 2010] Cardoso, M.H.; Morganti, R.P.; Lilla, S.; Murad, F.; De Nucci, G.; Antunes, E.; Marcondes, S. The role of superoxide anion in the inhibitory effect of SIN-1 in thrombin-activated human platelet adhesion (2010), Eur. J. Pharmacol., 627, 229-234.
[Suryanarayana 2009] Suryanarayana, S.; Goettle, M.; Huebner, M.; Gille, A.; Mou, T.C.; Sprang, S.R.; Richter, M.; Seifert, R. Differential inhibition of various adenylyl cyclase isoforms and soluble guanylyl cyclase by 2,3-O-(2,4,6-trinitrophenyl)-substituted nucleoside 5-triphosphates (2009), J. Pharmacol. Exp. Ther., 330, 687-695.
[Park 2010] Park, W.S.; Ko, J.H.; Ko, E.A.; Son, Y.K.; Hong, d.a..H.; Jung, I.D.; Park, Y.M.; Choi, T.H.; Kim, N.; Han, J. The guanylyl cyclase activator YC-1 directly inhibits the voltage-dependent K+ channels in rabbit coronary arterial smooth muscle cells (2010), J. Pharmacol. Sci., 112, 64-72.
[Ribeiro 2010] Ribeiro, M.; Schofield, M.; Kemenes, I.; Benjamin, P.R.; OShea, M.; Korneev, S.A. Atypical guanylyl cyclase from the pond snail Lymnaea stagnalis: cloning, sequence analysis and characterization of expression (2010), Neuroscience, 165, 794-800.
[Baskaran 2011a] Baskaran, P.; Heckler, E.J.; van den Akker, F.; Beuve, A. Aspartate 102 in the heme domain of soluble guanylyl cyclase has a key role in NO activation (2011), Biochemistry, 50, 4291-4297.
[Ramanathan 2011] Ramanathan, S.; Mazzalupo, S.; Boitano, S.; Montfort, W.R. Thrombospondin-1 and angiotensin II inhibit soluble guanylyl cyclase through an increase in intracellular calcium concentration (2011), Biochemistry, 50, 7787-7799.
[Shpakov 2010] Shpakov, A.; Derkach, K.; Chistyakova, O.; Pertseva, M. Changes in the functional activity of membrane-bound guanylate cyclase forms in tissues of diabetic rats (2010), Dokl. Biochem. Biophys., 433, 219-222.
[Makino 2011] Makino, R.; Park, S.Y.; Obayashi, E.; Iizuka, T.; Hori, H.; Shiro, Y. Oxygen binding and redox properties of the heme in soluble guanylate cyclase: implications for the mechanism of ligand discrimination (2011), J. Biol. Chem., 286, 15678-15687.
[Baehre 2014] Baehre, H.; Danker, K.Y.; Stasch, J.P.; Kaever, V.; Seifert, R. Nucleotidyl cyclase activity of soluble guanylyl cyclase in intact cells (2014), Biochem. Biophys. Res. Commun., 443, 1195-1199.
[Seeger 2014] Seeger, F.; Quintyn, R.; Tanimoto, A.; Williams, G.J.; Tainer, J.A.; Wysocki, V.H.; Garcin, E.D. Interfacial residues promote an optimal alignment of the catalytic center in human soluble guanylate cyclase: heterodimerization is required but not sufficient for activity (2014), Biochemistry, 53, 2153-2165.
[Allerston 2013] Allerston, C.K.; von Delft, F.; Gileadi, O. Crystal structures of the catalytic domain of human soluble guanylate cyclase (2013), PLoS ONE, 8, e57644.
[Purohit 2013] Purohit, R.; Weichsel, A.; Montfort, W.R. Crystal structure of the alpha subunit PAS domain from soluble guanylyl cyclase (2013), Protein Sci., 22, 1439-1444.
[Kollau 2018] Kollau, A.; Opelt, M.; Woelkart, G.; Gorren, A.C.F.; Russwurm, M.; Koesling, D.; Mayer, B.; Schrammel, A. Irreversible activation and stabilization of soluble guanylate cyclase by the protoporphyrin IX mimetic cinaciguat (2018), Mol. Pharmacol., 93, 73-78 .
[Cortese-Krott 2018] Cortese-Krott, M.M.; Mergia, E.; Kramer, C.M.; Lueckstaedt, W.; Yang, J.; Wolff, G.; Panknin, C.; Bracht, T.; Sitek, B.; Pernow, J.; Stasch, J.P.; Feelisch, M.; Koesling, D.; Kelm, M. Identification of a soluble guanylate cyclase in RBCs preserved activity in patients with coronary artery disease (2018), Redox Biol., 14, 328-337 .
[Stuehr 2021] Stuehr, D.J.; Misra, S.; Dai, Y.; Ghosh, A. Maturation, inactivation, and recovery mechanisms of soluble guanylyl cyclase (2021), J. Biol. Chem., 296, 100336.